MIBiG BGC0002585: ubericin K

Organism: Streptococcus uberis (NCBI taxon 1349)
Biosynthetic class: other
Locus: MZ189362.1, positions 1-11804. Evidence linking the locus to the compound: Gene expression correlated with compound production
Annotation: completeness unknown, quality questionable.

Compounds
ubericin K

Genes, in cluster order
MDIKOOEB_00002 (QWX09794.1; 246 aa, + strand): response regulator transcription factor
MDIKOOEB_00003 (QWX09795.1; 439 aa, + strand): GHKL domain protein
MDIKOOEB_00004 (QWX09796.1; 48 aa, - strand): ComC/BlpC family leader-containingpheromone/bacteriocin
MDIKOOEB_00005 (QWX09797.1; 717 aa, - strand): peptide cleavage/export ABC transporter. predicted role: biosynthetic; domains TIGR01193, Peptidase_C39
QWX09798.1 (55 aa, + strand): hypothetical protein
MDIKOOEB_00007 (QWX09799.1; 74 aa, + strand): Blp family class II bacteriocin. predicted role: biosynthetic; domains Bacteriocin_IIc
MDIKOOEB_00008 (QWX09800.1; 66 aa, + strand): hypothetical protein
MDIKOOEB_00009 (QWX09801.1; 70 aa, + strand): hypothetical protein
MDIKOOEB_00010 (QWX09802.1; 103 aa, + strand): hypothetical protein
MDIKOOEB_00011 (QWX09803.1; 81 aa, + strand): ubericin K
MDIKOOEB_00012 (QWX09804.1; 99 aa, + strand): bacteriocin immunity protein
MDIKOOEB_00013 (QWX09805.1; 110 aa, + strand): hypothetical protein
MDIKOOEB_00014 (QWX09806.1; 75 aa, + strand): bacteriocin
MDIKOOEB_00015 (QWX09807.1; 114 aa, + strand): bacteriocin immunity protein
MDIKOOEB_00016 (QWX09808.1; 122 aa, + strand): hypothetical protein
MDIKOOEB_00017 (QWX09809.1; 99 aa, + strand): bacteriocin immunity protein

References: PMID 34643411